IL4 (interleukin 4)
Homo sapiens, CollecTRI2

Regulator class: other regulator or complex
Content: signed links from curated resources and from text mining of abstracts (ExTRI2); counts in brackets are statements of an increase or a decrease

Activated targets (6):
- CD36 (CD36 molecule (CD36 blood group)): GOA
- MRC1 (mannose receptor C-type 1): GOA
- AICDA (activation induced cytidine deaminase): GOA
- IDE (insulin degrading enzyme): GOA
- ARG1 (arginase 1): GOA
- NFAT5 (nuclear factor of activated T cells 5): GOA; PMID 27235345

Repressed targets (2):
- VTCN1 (V-set domain containing T cell activation inhibitor 1): GOA
- CCN2 (cellular communication network factor 2): GOA
